# INTS1
Organism: Homo sapiens
Identifier: Q8N201
Protein name: Integrator complex subunit 1

Regulation collected from pathway and interaction resources:
1. Binding partners, no direction known: DEAF1 [HPRD, SPIKE; PMID 16169070]

Intercellular roles and location: intracellular, transmembrane